# IscR regulon

Organism: Pseudoalteromonas atlantica T6c
Source: RegPrecise 3
Regulator type: Transcription factor
Regulation mode: activator (repressor)
Size: 9 genes in 3 operons
Method: comparative genomics reconstruction; positions are relative to the first gene's start codon

Regulated operons:
- iscR-iscS-iscU-iscA-hscB-hscA-fdx. Sites: ATACTTGACTAAAACAGTAGGATAA at -87 (score 6.5); ATACTTGACTAAAATAGTCGGGTTT at -62 (score 7). Genes: iscR (Patl_1237): Iron-sulfur cluster regulator IscR; iscS (Patl_1238): Cysteine desulfurase (EC 2.8.1.7), IscS subfamily; iscU (Patl_1239): Iron-sulfur cluster assembly scaffold protein IscU; iscA (Patl_1240): Iron binding protein IscA for iron-sulfur cluster assembly; hscB (Patl_1241): Chaperone protein HscB; hscA (Patl_1242): Chaperone protein HscA; fdx (Patl_1243): ferredoxin, 2Fe-2S type, ISC system.
- erpA. Site: ATAGTTGATAAGATTAGTCAGGTAT at -118 (score 6.2). Genes: erpA (Patl_0544): ErpA, essential respiratory protein A / probable iron binding protein from the HesB_IscA_SufA family.
- nfuA. Site: TTACTTGAGTGTTTTAGTCAAGTAA at -68 (score 6.1). Genes: nfuA (Patl_4233): NfuA Fe-S protein maturation.

Biological process: Iron-sulfur cluster biogenesis
Effector: Iron-sulfur cluster redox state
Regulator family: Rrf2
Regulator locus tag: Patl_1237
Regulog: IscR - Alteromonadales
